Pathway figure: ERS induces renal fibrosis in high-fat diet mice via the TGFB/SMAD pathway
Paper: Endoplasmic reticulum stress induces renal fibrosis in high‑fat diet mice via the TGF‑β/SMAD pathway. Zhidan Mu, et al. Mol Med Rep. 2024 Dec;30(6). PMC11544397, F6
Automatic matches of the figure's words to Homo sapiens gene names (unchecked): SMAD2, SMAD3, SMAD7

Caption: ERS induces renal fibrosis in high-fat diet mice via the TGF-β/SMAD pathway. HFD can induce ERS and oxidative stress in the kidneys of mice. ERS can activate the TGF-β/SMAD signaling pathway, leading to renal fibrosis in HFD-fed mice. However, the ER inhibitor Sal can protect the kidney by inhibiting this pathway. ERS, endoplasmic reticulum stress; HFD, high-fat diet; ER, endoplasmic reticulum; α-SMA, α-smooth muscle actin
